cdr2
Schizosaccharomyces pombe, Gene Ontology annotations (PomBase)

Regulator gene: SPAC57A10.02, serine/threonine protein kinase Cdr2

Targets (2):
- cdr2 (SPAC57A10.02), serine/threonine protein kinase Cdr2: target of protein serine/threonine kinase activity, experiment, during or as part of positive regulation of G2/M transition of mitotic cell cycle, PMID 19474789
- wee1 (SPCC18B5.03), protein kinase Wee1: target of protein serine/threonine kinase activity, experiment, during or as part of mitotic G2 phase, positive regulation of protein localization to medial cortical node, PMID 29514920; target of protein serine/threonine kinase activity, genetic interaction, during or as part of positive regulation of G2/M transition of mitotic cell cycle, PMID 9843572
